RHEA:86803: 3-sulfinopropanoate + ATP + CoA = 3-sulfinopropanoyl-CoA + ADP + phosphate

Participants:
- 3-sulfinopropanoate [3-sulfinatopropionate]: CHEBI:137673; formula C3H4O4S, charge -2; SMILES O=C([O-])CCS(=O)[O-]
- ATP [ATP(4−)]: CHEBI:30616; formula C10H12N5O13P3, charge -4; SMILES Nc1ncnc2c1ncn2[C@@H]1O[C@H](COP(=O)([O-])OP(=O)([O-])OP(=O)([O-])[O-])[C@@H](O)[C@H]1O
- CoA [coenzyme A(4−)]: CHEBI:57287; formula C21H32N7O16P3S, charge -4; SMILES CC(C)(COP(=O)([O-])OP(=O)([O-])OC[C@H]1O[C@@H](n2cnc3c(N)ncnc32)[C@H](O)[C@@H]1OP(=O)([O-])[O-])[C@@H](O)C(=O)NCCC(=O)NCCS
- 3-sulfinopropanoyl-CoA [3-sulfinopropionyl-CoA(5−)]: CHEBI:78349; formula C24H35N7O19P3S2, charge -5; SMILES CC(C)(COP(=O)([O-])OP(=O)([O-])OC[C@H]1O[C@@H](n2cnc3c(N)ncnc32)[C@H](O)[C@@H]1OP(=O)([O-])[O-])[C@@H](O)C(=O)NCCC(=O)NCCSC(=O)CCS(=O)[O-]
- ADP [ADP(3−)]: CHEBI:456216; formula C10H12N5O10P2, charge -3; SMILES Nc1ncnc2c1ncn2[C@@H]1O[C@H](COP(=O)([O-])OP(=O)([O-])[O-])[C@@H](O)[C@H]1O
- phosphate [hydrogenphosphate]: CHEBI:43474; formula HO4P, charge -2; SMILES O=P([O-])([O-])O
Reaction SMILES (left to right): O=C([O-])CCS(=O)[O-].NC1=NC=NC2=C1N=CN2[C@@H]1O[C@H](COP(=O)([O-])OP(=O)([O-])OP(=O)([O-])[O-])[C@@H](O)[C@H]1O.CC(C)(COP(=O)([O-])OP(=O)([O-])OC[C@H]1O[C@@H](N2C=NC3=C2N=CN=C3N)[C@H](O)[C@@H]1OP(=O)([O-])[O-])[C@@H](O)C(=O)NCCC(=O)NCCS>>CC(C)(COP(=O)([O-])OP(=O)([O-])OC[C@H]1O[C@@H](N2C=NC3=C2N=CN=C3N)[C@H](O)[C@@H]1OP(=O)([O-])[O-])[C@@H](O)C(=O)NCCC(=O)NCCSC(=O)CCS(=O)[O-].NC1=NC=NC2=C1N=CN2[C@@H]1O[C@H](COP(=O)([O-])OP(=O)([O-])[O-])[C@@H](O)[C@H]1O.O=P([O-])([O-])O
Status: approved, chemically balanced.
Cross-references: MetaCyc RXN-15363

Literature: PMID:21515777
